MNXR184933: reaction in the MetaNetX namespace

Reaction: a flavone (MNXM727065) + Flavin (MNXM729101) + 2 H2O (WATER) = Reduced flavin (MNXM728242) + a flavanone (MNXM729999) + O2 (MNXM735438)
Not balanced or not checked.

The same reaction in each source database:
- ModelSEED rxn43046: O2 + Reduced flavin + FLAVANONES = 2 H2O + H+ + Flavin + Flavones
